Dinitrofluorobenzene
Oncorhynchus mykiss, Comparative Toxicogenomics Database, MeSH D004139

Effects on cell and tissue processes:
- [aroclor 1248 results in decreased response to chemical] which results in decreased susceptibility to Dinitrofluorobenzene, in Skin (PMID 6785064)
